The General Bacterial Porin (GBP) Family (TC 1.B.1)
===================================================

Transporter Classification Database family. Class 1: Channels/Pores; subclass 1.B: β-Barrel Porins. Superfamily: Outer Membrane Pore-forming Protein I (OMPP-I) Superfamily.

OMP porins are present in the outer membranes of Gram-negative bacteria, mitochondria and plastids. They catalyze the energy-independent facilitation of small (Mr of <1000 Da) molecules across the outer membranes of bacteria and organelles with variable degrees of selectivity. The structurally characterized members of this functional superfamily usually consist of homotrimeric proteins with subunits that are of 250-450 amino acyl residues in length. The high resolution three-dimensional structures of several of these proteins are known. These proteins include OmpC, OmpF and PhoP of E. coli. They form 16-stranded antiparallel β-barrel structures with all β-strands hydrogen-bonded to their nearest neighbors along the chain. Each trimer consists of three channels, each with the β-barrel perpendicular to the plane of the membrane. Polypeptide loops lining the inner barrel wall restrict the channel width, thereby defining the diffusion properties of the pore. Some porins are cation-selective, others are anion-selective and still others are selective for specific compounds (e.g., sugars, nucleotides, phosphate, pyrophosphate). Sequence comparisons and three-dimensional structural analyses suggest that many of the families described under category 1.B are related (see porin superfamilies in TCDB and (Reddy and Saier 2016). Outer membrane porins have been reviewed (Masi et al. 2019; Vergalli et al. 2019). Hermansen et al. 2022 have summarized the knowledge of beta-barrel structure and folding and give an overview of their functions, evolution, and potential as drug targets. Larger porins can be made from smaller porins using a loop-to-hairpin mechanism (Dhar et al. 2023). Gating of beta-barrel protein pores, porins and channels has been reviewed (Mayse and Movileanu 2023). Structural bioinformatic studies of bacterial outer membrane beta-barrel porins have been conducted (Sajeev-Sheeja et al. 2023). Porin permeabilities and minimal inhibitory concentrations have been predicted through machine learning (Boi et al. 2025). β-barrel membrane proteins perform a variety of functions, such as mediating non-specific, passive transport of ions and small molecules, selectively passing molecules like maltose and sucrose, and can form voltage dependent anion channels. Understanding the structural features of β-barrel membrane proteins and detecting them in genomic sequences are challenging tasks in structural and functional genomics. With the survey of experimentally known amino acid sequences and structures, the characteristic features of amino acid residues in β-barrel membrane proteins and novel parameters for understanding their folding and stability have been described by Gromiha and Suwa (2007). Statistical methods and machine learning techniques discriminate β-barrel membrane proteins from other folding types of globular and membrane proteins. Different methods including hydrophobicity profiles, rule based approach, amino acid properties, neural networks, hidden Markov models etc., predict membrane spanning segments of β-barrel membrane proteins. Discrimination techniques for detecting β-barrel membrane proteins in genomic sequences are discussed by Gromiha and Suwa (2007).

Vibrio furnissii possesses an outer membrane porin that is induced by β1,4-N-acetyl glucosamine (GlcNAc) oligomers of two to six sugar units, hydrolysis products of chitinase action on chitin (Keyhani et al., 2000). This porin is required for growth on (GlcNAc)3, and it transports acetylated chitobiose analogues, suggesting that it is specific for these oligosaccharides. It forms a subfamily (TC #1.B.1.7.1) of the GBP family. Another porin, OmpP2 of Haemophilus influenzae (TC # 1.B.1.3.2), shows specificity for nicotinamide-derived nucleotide substrates (Andersen et al., 2003).

Gram-negative Legionella pneumophila produces a siderophore (legiobactin) that promotes lung infection. lbtA and lbtB are required for the synthesis and secretion of legiobactin. An iron-repressed gene (lbtU) is directly upstream of the lbtAB-containing operon. LbtU is an outer membrane protein consisting of a 16-stranded transmembrane β-barrel, multiple extracellular domains, and short periplasmic tails. Although replicating normally, lbtU mutants, like lbtA mutants, were impaired for growth on iron-depleted media and would not take up Fe3+ legiobactin. It is the Legionella siderophore receptor.

The generalized transport reaction catalyzed by porins is: Solute (out) Solute (in)